MNXR202754: reaction in the MetaNetX namespace

Reaction: N-(1-deoxy-beta-D-fructopyranos-1-yl)-L-tyrosine (MNXM1409465) + O2 (MNXM735438) = (2S)-3-(4-hydroxyphenyl)-2-[(E)-{[(2R,3S,4R,5R)-2,3,4,5-tetrahydroxyoxan-2-yl]methylidene}amino]propanoate (MNXM1409466) + H(+) (MNXM1) + H2O2 (MNXM732620)
Mass and charge balanced.
Compounds:
- N-(1-deoxy-beta-D-fructopyranos-1-yl)-L-tyrosine (MNXM1409465; chebi:228151), C15H21NO8, charge 0, SMILES O=C([O-])[C@H](CC1=CC=C(O)C=C1)[NH2+]C[C@@]1(O)OC[C@@H](O)[C@@H](O)[C@@H]1O
- O2 (MNXM735438; chebi:15379), O2, charge 0, SMILES O=O
- (2S)-3-(4-hydroxyphenyl)-2-[(E)-{[(2R,3S,4R,5R)-2,3,4,5-tetrahydroxyoxan-2-yl]methylidene}amino]propanoate (MNXM1409466; chebi:228152), C15H18NO8, charge -1, SMILES O=C([O-])[C@H](CC1=CC=C(O)C=C1)/N=C/[C@@]1(O)OC[C@@H](O)[C@@H](O)[C@@H]1O
- H(+) (MNXM1; mnx:PROTON), H, charge 1, SMILES [H+]
- H2O2 (MNXM732620; chebi:16240), H2O2, charge 0, SMILES [H]OO[H]

The same reaction in each source database:
- Rhea 77847: N-(1-deoxy-beta-D-fructopyranos-1-yl)-L-tyrosine + O2 = (2S)-3-(4-hydroxyphenyl)-2-[(E)-{[(2R,3S,4R,5R)-2,3,4,5-tetrahydroxyoxan-2-yl]methylidene}amino]propanoate + H2O2 + H(+)
